# Biotin-Carboxyl Carrier Protein Assembly (SMP0002079, PW002067)

Organism: Escherichia coli
Category: Metabolite Pathway / Metabolic

## Summary
The assembly of a biotin-carboxyl carrier protein starts with a biotin carboxyl carrier protein monomer interacting with an ATP, and a biotin through a biotin -acetyl-coa-carboxylase ligase resulting in the release of a hydrogen ion, an AMP, a diphosphate and a biotynylated BCCP monomer. The latter compound reacts spontaneously to create a biotinylated BCCP dimer. This compound in turn reacts with a hydrogen carbonate and an ATP driven biotin carboxylase resulting in the release of ADP, a hydrogen Ion , a phosphate and a carboxylated biotinylated BCCP dimer. This complex can be degraded by reacting with water, an acetyl0CoA, and an ATP driven acetyl-CoA carboxyltransferase resulting in the release of a hydrogen ion, a phosphate, an ADP, a malonyl-CoA and a biotynylated BCCP dimer

## Reactions
1. Biotin + Biotin-Carboxyl Carrying Protein (ACACB) + Adenosine triphosphate => Biotinylated [BCCP monomer] + Hydrogen Ion + Adenosine monophosphate + Pyrophosphate; catalyst: Bifunctional protein BirA (birA)
2. Biotinylated [BCCP monomer] => a biotinylated [BCCP dimer]; spontaneous
3. a biotinylated [BCCP dimer] + Hydrogen carbonate + Adenosine triphosphate => Adenosine diphosphate + Hydrogen Ion + carboxylated-biotinylated [BCCP dimer] + Phosphate; catalyst: acetyl-CoA carboxylase (accC, accD, accA, accB)
4. Water + carboxylated-biotinylated [BCCP dimer] + Acetyl-CoA + Adenosine triphosphate => Adenosine diphosphate + a biotinylated [BCCP dimer] + Hydrogen Ion + Phosphate + Malonyl-CoA; catalyst: acetyl-CoA carboxyltransferase (accD, accA); EC 6.4.1.2

## Proteins
Biotin carboxyl carrier protein of acetyl-CoA carboxylase (accB, P0ABD8); Acetyl-coenzyme A carboxylase carboxyl transferase subunit alpha (accA, P0ABD5); Acetyl-coenzyme A carboxylase carboxyl transferase subunit alpha (accA, B1IQF6); Bifunctional protein BirA (birA, P06709); Biotin-Carboxyl Carrying Protein (ACACB, O00763); Biotinylated [BCCP monomer]; a biotinylated [BCCP dimer]; Acetyl-coenzyme A carboxylase carboxyl transferase subunit beta (accD, P0A9Q5); carboxylated-biotinylated [BCCP dimer]; Biotin carboxylase (accC, P24182)

## Metabolites
Acetyl-CoA; Adenosine diphosphate; Adenosine monophosphate; Adenosine triphosphate; Biotin; Hydrogen Ion; Hydrogen carbonate; Malonyl-CoA; Phosphate; Pyrophosphate; Water

## References
PMID 15749055, PMID 3899863, PMID 3536662, PMID 8265357, PMID 1355089, PMID 9339543, PMID 9278503, PMID 3040739, PMID 3040734, PMID 9205837, PMID 1682920, PMID 1370469, PMID 2660106, PMID 2575489